Ligand: DBH+SLC18A1
Organism: Homo sapiens

Receptors in cell-cell communication lists:
- ADRA1A (Alpha-1A adrenergic receptor): listed by CellChatDB v2, OmniPath ligrecextra; Noradrenaline signalling; non-protein signaling; PMID 29733063
- ADRA1B (Alpha-1B adrenergic receptor): listed by CellChatDB v2, OmniPath ligrecextra; Noradrenaline signalling; non-protein signaling; PMID 29733063
- ADRA1D (Alpha-1D adrenergic receptor): listed by CellChatDB v2, OmniPath ligrecextra; Noradrenaline signalling; non-protein signaling; PMID 29733063
- ADRA2A (Alpha-2A adrenergic receptor): listed by CellChatDB v2, OmniPath ligrecextra; Noradrenaline signalling; non-protein signaling; PMID 29733063
- ADRA2B (Alpha-2B adrenergic receptor): listed by CellChatDB v2, OmniPath ligrecextra; Noradrenaline signalling; non-protein signaling; PMID 29733063
- ADRA2C (Alpha-2C adrenergic receptor): listed by CellChatDB v2, OmniPath ligrecextra; Noradrenaline signalling; non-protein signaling; PMID 29733063
- ADRB1 (Beta-1 adrenergic receptor): listed by CellChatDB v2, OmniPath ligrecextra; Noradrenaline signalling; non-protein signaling; PMID 29733063
- ADRB2 (Beta-2 adrenergic receptor): listed by CellChatDB v2, OmniPath ligrecextra; Noradrenaline signalling; non-protein signaling; PMID 29733063
- ADRB3 (Beta-3 adrenergic receptor): listed by CellChatDB v2, OmniPath ligrecextra; Noradrenaline signalling; non-protein signaling; PMID 29733063